Nudt10 (MGI:MGI:2147931)
Organism: Mus musculus
Type: Gene Ontology causal activity model

Annotated activities:
- Nudt10 has diphosphoinositol-polyphosphate diphosphatase activity [direct assay: PMID 12689335]